One subsystem of OptFlux repository model iNJ661m, a genome-scale metabolic model of Mycobacterium tuberculosis H37Rv: 24 reactions and 15 genes.

1. acetylornithine deacetylase, EC 3.5.1.14, 3.5.1.16
   N2-Acetyl-L-ornithine + H2O -> Acetate + Ornithine  (cytoplasm)

2. amidase, EC 3.5.1.4
   acetamide + H2O -> Acetate + Ammonium  (cytoplasm)
   Genes: amiA2 [Rv2363]

3. choline dehydrogenase, EC 1.1.1, 1.1.1.1
   Choline + Nicotinamide-adenine-dinucleotide -> Betaine-aldehyde + H + Nicotinamide-adenine-dinucleotide-reduced  (cytoplasm)

4. betaine aldehyde dehydrogenase, EC 1.2.1.8
   Betaine-aldehyde + H2O + Nicotinamide-adenine-dinucleotide -> Glycine-betaine + 2 H + Nicotinamide-adenine-dinucleotide-reduced  (cytoplasm)

5. D Alanine Oxidase, EC 1.4.3.19, 1.4.3.3
   D-Alanine + H2O + O2 -> Hydrogen-peroxide + Ammonium + Pyruvate  (cytoplasm)
   Genes: aao [Rv1905c]

6. formate dehydrogenase, EC 1.2.1.2
   Formate + Nicotinamide-adenine-dinucleotide -> CO2 + Nicotinamide-adenine-dinucleotide-reduced  (cytoplasm)
   Genes: fdhD [Rv2899c] and fdhF [Rv2900c]

7. homoserine O succinyltransferase, EC 2.3.1.46
   L-Homoserine + Succinyl-CoA -> Coenzyme-A + O-Succinyl-L-homoserine  (cytoplasm)

8. L methionine S oxide reductase, EC 1.8.4.13, 1.8.4.14
   L-Methionine-Sulfoxide + Reduced-thioredoxin -> H2O + L-Methionine + Oxidized-thioredoxin  (cytoplasm)
   Genes: msrA [Rv0137c]

9. Phosphoadenosine phosphosulfate reductase
   3-Phosphoadenylyl-sulfate + Reduced-thioredoxin <-> 2 H + Adenosine-3-5-bisphosphate + Sulfite + Oxidized-thioredoxin  (cytoplasm)
   Genes: cysH [Rv2392]

10. 3 5 bisphosphate nucleotidase, EC 3.1.3.7, 3.1.3.97
   H2O + Adenosine-3-5-bisphosphate -> AMP + Phosphate  (cytoplasm)

11. sulfite reductase NADPH2, EC 1.8.1.2
   3 H2O + Hydrogen-sulfide + 3 Nicotinamide-adenine-dinucleotide-phosphate <-> 5 H + 3 Nicotinamide-adenine-dinucleotide-phosphate-reduced + Sulfite  (cytoplasm)

12. L methionine R sulfoxide reductase, EC 1.8.4.14
   L-methionine-R-sulfoxide + Reduced-thioredoxin -> H2O + L-Methionine + Oxidized-thioredoxin  (cytoplasm)
   Genes: msrB [Rv2674]

13. NH4OH dissociation
   H + Ammonium-hydroxide <-> H2O + Ammonium  (cytoplasm)

14. phosphoglucosamine mutase, EC 5.4.2.10
   D-Glucosamine-1-phosphate <-> D-Glucosamine-6-phosphate  (cytoplasm)

15. phenylalanine transaminase, EC 2.6.1.1, 2.6.1.5, 2.6.1.57
   2-Oxoglutarate + L-Phenylalanine <-> L-Glutamate + Phenylpyruvate  (cytoplasm)

16. tryptophan transaminase, EC 2.6.1.27
   2-Oxoglutarate + L-Tryptophan <-> L-Glutamate + Indolepyruvate  (cytoplasm)

17. tyrosine transaminase, EC 2.6.1.1, 2.6.1.5, 2.6.1.57
   2-Oxoglutarate + L-Tyrosine <-> 3-4-Hydroxyphenyl-pyruvate + L-Glutamate  (cytoplasm)

18. Sulfate adenyltransferase, EC 2.7.7.4
   ATP + GTP + H2O + Sulfate -> Adenosine-5-phosphosulfate + GDP + Phosphate + Diphosphate  (cytoplasm)
   Genes: cysD [Rv1285] and Rv1286

19. selenocysteine lyase
   Dithiothreitol + Selenocysteine -> L-Alanine + Oxidized-dithiothreitol + H + Selenide  (cytoplasm)
   Genes: csd [Rv1464]

20. L alanine dehydrogenase, EC 1.4.1.1
   L-Alanine + H2O + Nicotinamide-adenine-dinucleotide -> H + Nicotinamide-adenine-dinucleotide-reduced + Ammonium + Pyruvate  (cytoplasm)
   Genes: ald [Rv2780]

21. g glutamyltransferase, EC 2.3.2.2
   L-Alanine + Reduced-glutathione -> Cys-Gly + 5-L-Glutamyl-L-alanine  (cytoplasm)
   Genes: ggtA [Rv0773c] and ggtB [Rv2394]

22. alanyl aminopeptidase cys gly, EC 3.4.11.1, 3.4.11.2, 3.4.11.23
   Cys-Gly + H2O -> L-Cysteine + Glycine  (cytoplasm)
   Genes: pepN [Rv2467]

23. 2 succinyl 6 hydroxy 2 4 cyclohexadiene 1 carboxylate synthase
   Isochorismate + Succinate-semialdehyde-thiamin-diphosphate-anion -> 2-Succinyl-6-hydroxy-2-4-cyclohexadiene-1-carboxylate + Pyruvate + Thiamine-diphosphate  (cytoplasm)
   Genes: menD [Rv0555]

24. L  tartrate dehydratase, EC 4.2.1.32
   L-tartrate -> H2O + Oxaloacetate  (cytoplasm)

Genes: ald, amiA2, pepN, aao, fdhD, fdhF, ggtA, ggtB, msrA, msrB, cysH, cysD, Rv1286, csd, menD

Subsystem: Other Amino Acid Metabolism